MNXR161981: Phospholipid: diacylglycerol acyltransferase (16:0/16:1(9Z)/18:3(6Z,9Z,12Z))

Reaction: 1,2-Diacyl-sn-glycerol(16:0/16:1(9Z)) (MNXM1091511) + Phosphatidylcholine(16:0/18:3(6Z,9Z,12Z)) (MNXM1093724) = 1-16:0-2-lysophosphatidylcholine (MNXM1091649) + Triacylglycerol (16:0/16:1(9Z)/18:3(6Z,9Z,12Z)) (MNXM1094178)
Not balanced or not checked.
Compounds:
- 1,2-Diacyl-sn-glycerol(16:0/16:1(9Z)) (MNXM1091511; biggM:12dgr1601619Z)
- Phosphatidylcholine(16:0/18:3(6Z,9Z,12Z)) (MNXM1093724; biggM:pc160183n6)
- 1-16:0-2-lysophosphatidylcholine (MNXM1091649; biggM:1agpc160)
- Triacylglycerol (16:0/16:1(9Z)/18:3(6Z,9Z,12Z)) (MNXM1094178; biggM:tag1601619Z183n6)

The same reaction in each source database:
- BiGG PLDAGAT_PALM_HDE_GLNA_PC_2_c (Phospholipid: diacylglycerol acyltransferase (16:0/16:1(9Z)/18:3(6Z,9Z,12Z))): 1-16:0-2-lysophosphatidylcholine + Triacylglycerol (16:0/16:1(9Z)/18:3(6Z,9Z,12Z)) = 1,2-Diacyl-sn-glycerol(16:0/16:1(9Z)) + Phosphatidylcholine(16:0/18:3(6Z,9Z,12Z))
